Relations of Homo sapiens SAXO1 in Comparative Toxicogenomics Database, through Pathway Commons

SAXO1 is affected by O-methyleugenol [PMID 32234424]; aflatoxin B1 [PMID 30157460]; benzo[a]pyrene [PMID 27901495]; bisphenol A [PMID 31601247]; fulvestrant [PMID 31601247]; permethrin [PMID 37047231]; thapsigargin [PMID 22378314]; valproic acid [PMID 29154799].